Felbamate
organism not stated, Comparative Toxicogenomics Database, MeSH D000078328

Interactions in context:
- Felbamate binds to and results in decreased activity of [GRIN1 protein binds to GRIN2B protein] (PMID 10215667)
- Felbamate results in decreased activity of [GRIN1 protein binds to GRIN2A protein] (PMID 10215667)
- Felbamate results in decreased activity of [GRIN1 protein binds to GRIN2C protein] (PMID 10215667)
